acylfulvene
Rattus norvegicus, Comparative Toxicogenomics Database, MeSH C079422

Interactions in context:
- [PTGR1 protein co-treated with NADP] results in increased reduction of and results in increased activity of acylfulvene (PMID 21939268)
